E3 ubiquitin ligase: FBXO24 (F-box protein 24)
Species: Homo sapiens
Database: UbiBrowser, known E3 ligase substrates
Description: E3 family: F-box

Substrates (1):
- SLC25A26 (solute carrier family 25 member 26): FBXO24 mediates K6-linked polyubiquitylation of SLC25A26 at lysine residue 31, targeting it for degradation.; PMID 40657752
